Organism: Lactococcus lactis subsp. lactis (Streptococcus lactis)

Member: Nisin leader peptide-processing serine protease NisP, gene nisP, UniProt Q07596, EC 3.4.21.-
  Location: Secreted, cell wall; Peptidoglycan-anchor
  Function: Cleaves the lantibiotic nisin precursor peptide.

Pathway: nisin biosynthesis (antibiotic biosynthesis) in Lactococcus lactis subsp. lactis (Streptococcus lactis).
